RCHY1
Organism: Homo sapiens
Modification: monoubiquitination
Protein name: RING finger and CHY zinc finger domain-containing protein 1

Substrates and sites (the sources may list a subunit or partner of the modifying enzyme):
POLH: Lys682 [SIGNOR; PMID 21791603]; Lys686 [SIGNOR; PMID 21791603]; Lys694 [SIGNOR; PMID 21791603]